# OSBP2, oxysterol binding protein 2 (Homo sapiens)

Lipid-related gene in the LIPID MAPS Proteome Database (LMP005072). Gene ID 23762. UniProt Q969R2.

Synonyms: HLM; ORP-4; ORP4; OSBPL1; OSBPL4
Alternate names: oxysterol-binding protein 2; OSBP-related protein 4; oxysterol binding protein-like 1; oxysterol-binding protein-related protein 4
Map Location: 22q12.2
Summary: The protein encoded by this gene contains a pleckstrin homology (PH) domain and an oxysterol-binding region. It binds oxysterols such as 7-ketocholesterol and may inhibit their cytotoxicity. Alternatively spliced transcript variants encoding multiple isoforms have been observed for this gene. [provided by RefSeq, Sep 2013]
Function: Binds 7-ketocholesterol.
Similarity: Belongs to the OSBP family.
Similarity: Contains 1 PH domain. {ECO
Subcellular Location: Membrane; Peripheral membrane protein.
Tissue Specificity: Expressed mainly in retina, testis, and fetal liver.
GO function: cholesterol binding (IDA)
GO process: lipid transport (IEA)
GO component: membrane (IEA)
Domains: Oxysterol-binding protein; Oxysterol-binding protein, conserved site; Pleckstrin homology domain; Pleckstrin homology-like domain